EC 3.1.3.12: trehalose-phosphatase (BRENDA) (part 2 of 5)

Protein in Arabidopsis thaliana: ecotype Col [Chary 2008]; studied in [Li 2008, Iordachescu 2008, Ramon 2009]; ecotype Col-0 [Krasensky 2014, Van Houtte 2013]
Natural substrates and products in Arabidopsis thaliana: trehalose 6-phosphate + H2O -> trehalose + phosphate [Li 2008, Krasensky 2014]
Substrates and products in Arabidopsis thaliana: trehalose 6-phosphate + H2O -> trehalose + phosphate [Chary 2008]; trehalose 6-phosphate + H2O -> trehalose + phosphate (bioinformatical approach, coexpression networks analyzed) [Li 2008]
Specific activity in Arabidopsis thaliana: network analysis of trehalose-6-phosphate phosphatase genes (TPPs) of Arabidopsis, network structures with connections to carbon distribution, drought, cold, pathogen responses, calcium and reactive oxygen species/redox signatures, transcriptional control genes, separated network graphs seeded with different trehalose-6-phosphate phosphatase genes [Li 2008]
Function in Arabidopsis thaliana: malfunction (overexpression of the gene results in plants with increased size and number of rosette leaves, as well as an increased number of trichome branches) [Iordachescu 2008]; malfunction (transgenic plants overexpressing AtTPS1 do not show any phenotypic alterations, other than delayed flowering. The AtPS1 overexpression exhibit drought stress tolerance as well as glucose and ABA insensitive phenotypes) [Iordachescu 2008]; physiological function (enzyme is a functional synthase and phosphatase as proved by yeast complementation assays) [Iordachescu 2008]; physiological function (functional protein as revealed by yeast complementation assay) [Iordachescu 2008]; physiological function (trehalose 6-phosphate phosphatase is functional as revealed by yeast complementation assay) [Iordachescu 2008]; physiological function (in a yeast complementation assay using a yeast strain lacking trehalose 6-phosphate phosphatase no significant enzymatic activity is detected, suggesting a regulatory rather than a metabolic function for the protein) [Ramon 2009]; malfunction (plants deficient in trehalose-6-phosphate phosphatase D isoform are hypersensitive to high salinity stress) [Krasensky 2014]; metabolism (the enzyme catalyzes the final step of trehalose metabolism) [Krasensky 2014]; physiological function (the enzyme regulates salt stress tolerance) [Krasensky 2014]; malfunction (disruption of the TPPB gene leads to Arabidopsis plants with larger leaves, which is the result of an increased cell number in the leaves) [Van Houtte 2013]; physiological function (isoforms TPPA and TPPG fulfill redundant roles during the differentiation process of root epidermal cells) [Van Houtte 2013]
Expression in Arabidopsis thaliana: down-regulated (expression is down-regulated by cytokinin-treatment) [Ramon 2009]; down-regulated (expression is repressed upon sucrose feeding) [Ramon 2009]; up-regulated (AtTPS5 expression is strongly induced 6 h after sucrose feeding) [Ramon 2009]; up-regulated (AtTPS6 expression is slightly induced upon cytokinin treatment) [Ramon 2009]; up-regulated (expression is clearly induced after cytokinin treatment) [Ramon 2009]; up-regulated (expression is slightly induced upon cytokinin treatment) [Ramon 2009]
Localisation in Arabidopsis thaliana: chloroplast [Krasensky 2014]
Source tissue in Arabidopsis thaliana: cauline leaf [Chary 2008]; epidermis [Chary 2008]; flower [Chary 2008]; leaf [Chary 2008, Ramon 2009, Krasensky 2014, Van Houtte 2013]; root [Chary 2008, Ramon 2009, Van Houtte 2013]; rosette [Chary 2008]; seedling [Chary 2008]; silique [Chary 2008]; cotyledon [Ramon 2009]; hypocotyl [Ramon 2009]; atrichoblast cell (isoforms TPPA and TPPG are preferentially expressed in atrichoblast cells) [Van Houtte 2013]
Cloning in Arabidopsis thaliana: expressed in Saccharomyces cerevisiae mutants tps1 (encoding a synthase domain) and tps2 (encoding synthase and phosphatase domains) [Chary 2008]; transcriptional coexpression networks developed [Li 2008]; expressed in Saccharomyces cerevisiae [Ramon 2009]; expressed in Escherichia coli BL21 cells [Krasensky 2014]
Names used in Arabidopsis thaliana: TPP [Chary 2008, Krasensky 2014]; TPS6 [Chary 2008]; trehalose 6-phosphate phosphatase [Chary 2008, Iordachescu 2008, Ramon 2009, Van Houtte 2013]; trehalose-6-P phosphatase [Chary 2008]; AtTPS1 (functional synthase and phosphatases in vivo) [Iordachescu 2008]; AtTPS6 (encodes a class II trehalose-6-phosphate synthase that contains both synthase and phophatase domains) [Iordachescu 2008]; TPPA [Iordachescu 2008]; TPPB [Iordachescu 2008]; AtTPS10 (belongs to the class II proteins) [Ramon 2009]; AtTPS11 (belongs to the class II proteins) [Ramon 2009]; AtTPS5 (belongs to the class II proteins) [Ramon 2009]; AtTPS6 (belongs to the class II proteins) [Ramon 2009]; AtTPS7 (belongs to the class II proteins) [Ramon 2009]; AtTPS8 (belongs to the class II proteins) [Ramon 2009]; AtTPS9 (belongs to the class II proteins) [Ramon 2009]; TPPD (isoform) [Krasensky 2014, Van Houtte 2013]; trehalose-6-phosphate phosphatase [Krasensky 2014]; TPPA (isoform) [Van Houtte 2013]; TPPB (isoform) [Van Houtte 2013]; TPPG (isoform) [Van Houtte 2013]; TPPH (isoform) [Van Houtte 2013]; TPPI (isoform) [Van Houtte 2013]; TPPJ (isoform) [Van Houtte 2013]

Protein in Escherichia coli: studied in [Borgia 1996, Seo 2000, Padilla 2004, Jang 2003, Schultz 2007, Joseph 2010]; enzyme content of strain DH5alpha, DEF3, DEF3(pOT11), TS1-15 [Kong 2001]; otsA (P31677), otsB (P31678) [Lyu 2018]
Natural substrates and products in Escherichia coli: trehalose 6-phosphate + H2O -> trehalose + phosphate [Seo 2000, Padilla 2004, Kong 2001]; trehalose 6-phosphate + H2O -> trehalose + phosphate (the product trehalose acts as a global against abiotic stress) [Jang 2003]; alpha,alpha-trehalose 6-phosphate + H2O -> alpha,alpha-trehalose + phosphate [Lyu 2018]
Substrates and products in Escherichia coli: trehalose-6-phosphate + H2O -> trehalose + phosphate [Borgia 1996]; trehalose 6-phosphate + H2O -> trehalose + phosphate [Jang 2003, Schultz 2007, Joseph 2010]
Metals and ions in Escherichia coli: Mg2+ [Joseph 2010]
KM in Escherichia coli: 2.5 mM for trehalose 6-phosphate (pH 7.5, 30°C) [Seo 2000]; 2.6 mM for trehalose 6-phosphate (pH 7.5, 30°C, chimeric enzyme) [Seo 2000]
kcat in Escherichia coli: 14.3 s-1 for trehalose 6-phosphate (pH 7.5, 30°C) [Seo 2000]; 14.6 s-1 for trehalose 6-phosphate (pH 7.5, 30°C, chimeric enzyme) [Seo 2000]
Post-translational modification in Escherichia coli: a bifunctional fusion enzyme is constructed by fusing genes for trehalose 6-phosphate synthetase and trehalose 6-phosphate phosphatase, this enzyme catalysing sequential reactions has kinetic advantages over a mixture of both enzymes [Seo 2000]
Variants in Escherichia coli: trehalose has been implicated in tolerance to abiotic stress in plants, so the response to heat stress of seeds from the transgenic lines of Solanum lycopersicum cv. Joyful and seeds from wild-type plants are compared. Wild-type heat-treated seeds have a germination rate of 17%, while four transgenic lines have germination rates over 50% following heat stress at 55°C. In one heat-treated transgenic line, 100% of the seeds germinated, and therefore had a germination rate six times that of seeds from wild-type plants. Quantitative PCR reveals that the expression of diverse genes that respond to heat stress is enhanced in TPSP transgenic seeds compared to wild-type seeds 150 min after the onset of heat stress. The enhanced germination rate and expression of these genes in the transgenic seeds are essentially mimicked in wild-type seeds treated with 1 mM exogenous trehalose. Accumulated trehalose and associated metabolites may act as signaling molecules that enhance the expression of heat stress-responsive genes and confer heat-stress tolerance to seeds. Changed of transcript levels of imbibed seeds in TPSP transgenic and wild type with exogenous trehalose under no heat-treated condition, overview [Lyu 2018]
Subunits in Escherichia coli: monomer (1 * 37400, SDS-PAGE) [Seo 2000]
Molecular weight in Escherichia coli: 37400 Da (SDS-PAGE) [Seo 2000]; 88300 Da (chimeric enzyme which contains trehalose 6-phosphate synthetase and trehalose 6-phosphate phosphatase, SDS-PAGE) [Seo 2000]; 973000 Da (calculated from amino acid sequence) [Jang 2003]; 53610 Da (deduced from cDNA) [Joseph 2010]
pH optimum in Escherichia coli: 7.2 (assay at) [Joseph 2010]
Temperature optimum in Escherichia coli: 30-40 °C (both the chimeric enzyme and the equimolar mixture of trehalose 6-phosphate synthetase/trehalose 6-phosphate phosphatase) [Seo 2000]
Thermal stability in Escherichia coli: 50 °C (the termal stability of chimeric enzyme and equimolare mixture are quite similar) [Seo 2000]
Stability in Escherichia coli: trehalose can have a positive effect in preventing recombinant protein aggregation [Schultz 2007]
Cloning in Escherichia coli: the chimeric gene is expressed in Escherichia coli [Seo 2000]; the chimeric gene is expressed in Escherichia coli, a bifunctional fusion enzyme is constructed by fusing genes for trehalose 6-phosphate synthetase and trehalose 6-phosphate phosphatase, this enzyme catalysing sequential reactions has kinetic advantages over a mixture of both enzymes [Seo 2000]; heterologous expression of enzyme in Cornebacterium glutamicum, the new recombinant strain shows a five- to sixfold increase in the enzymatic activity of the trehalose 6-phosphate synthase and phosphatase system [Padilla 2004]; heterologous expression of enzyme in corynebacterium glutamicum, the new recombinant strain shows a five- to sixfold increase in the enzymatic activity of the trehalose 6-phosphate synthase and phosphatase system [Padilla 2004]; commentary [Jang 2003]; expressed in Escherichia coli [Schultz 2007]; cloned as an operon and expressed in Escherichia coli M15(pREP4) [Joseph 2010]; recombinant overexpression of trehalose-6-phosphate synthase/phosphatase (TPSP) in transgenic Solanum lycopersicum cv. Joyful leading to enhanced level of trehalose in the seeds [Lyu 2018]
Purification in Escherichia coli: the chimeric gene [Seo 2000]
Application in Escherichia coli: biotechnology (The transformation of rice plants with a gene that encodes a bifunctional fusion enzyme of trehalose-6-phosphate synthase and phosphatase from Escherischia coli increases the trehalose levels in these plants, shows no visible growth inhibition. The production of trehalose in these plants results in increased tolerance to drought, salt, and cold stresses.) [Jang 2003]
Names used in Escherichia coli: trehalose-6-phophate synthase/phosphatase [Kong 2001]; TPP [Schultz 2007]; trehalose 6-phosphate phosphatase [Schultz 2007, Joseph 2010]; TPSP [Lyu 2018]; trehalose-6-phosphate synthase/phosphatase [Lyu 2018]

Protein in Arthrobacter sp.: otsB (E9NR87) [Li 2012]
Natural substrates and products in Arthrobacter sp.: trehalose 6-phosphate + H2O -> trehalose + phosphate [Li 2012]
Metals and ions in Arthrobacter sp.: Co2+ (the enzyme shows an absolute requirement for Mg2+ or Co2+ for catalytic activity) [Li 2012]; Fe2+ (in the present of Fe2+, the enzyme is less active than in the presence of Mg2+ and Co2+) [Li 2012]; K+ (in the present of K+, the enzyme is less active than in the presence of Mg2+ and Co2+) [Li 2012]; Mg2+ (the enzyme shows an absolute requirement for Mg2+ or Co2+ for catalytic activity) [Li 2012]; Mn2+ (in the present of Mn2+, the enzyme is less active than in the presence of Mg2+ and Co2+) [Li 2012]; Ca2+ cannot stimulate enzyme activity and does not inhibit the effect of Mg2+ [Li 2012]
KM in Arthrobacter sp.: 0.14 mM for trehalose 6-phosphate (at pH 7.4 and 20°C) [Li 2012]; 0.28 mM for trehalose 6-phosphate (at pH 7.4 and 10°C) [Li 2012]; 0.39 mM for trehalose 6-phosphate (at pH 7.4 and 30°C) [Li 2012]; 0.46 mM for trehalose 6-phosphate (at pH 7.4 and 4°C) [Li 2012]; 0.51 mM for trehalose 6-phosphate (at pH 7.4 and 37°C) [Li 2012]
kcat in Arthrobacter sp.: 1.49 s-1 for trehalose 6-phosphate (at pH 7.4 and 4°C) [Li 2012]; 3.9 s-1 for trehalose 6-phosphate (at pH 7.4 and 20°C) [Li 2012]; 3.94 s-1 for trehalose 6-phosphate (at pH 7.4 and 10°C) [Li 2012]; 12.65 s-1 for trehalose 6-phosphate (at pH 7.4 and 37°C) [Li 2012]; 14.79 s-1 for trehalose 6-phosphate (at pH 7.4 and 30°C) [Li 2012]
kcat/KM in Arthrobacter sp.: 3.2 mM-1 s-1 for trehalose 6-phosphate (at pH 7.4 and 4°C) [Li 2012]; 14.3 mM-1 s-1 for trehalose 6-phosphate (at pH 7.4 and 10°C) [Li 2012]; 24.6 mM-1 s-1 for trehalose 6-phosphate (at pH 7.4 and 37°C) [Li 2012]; 28 mM-1 s-1 for trehalose 6-phosphate (at pH 7.4 and 20°C) [Li 2012]; 37.5 mM-1 s-1 for trehalose 6-phosphate (at pH 7.4 and 30°C) [Li 2012]
Subunits in Arthrobacter sp.: monomer (1 * 28000, SDS-PAGE) [Li 2012]; monomer (1 * 27873, calculated from amino acid sequence) [Li 2012]
Molecular weight in Arthrobacter sp.: 27873 Da (1 * 27873, calculated from amino acid sequence) [Li 2012]; 28000 Da (1 * 28000, SDS-PAGE) [Li 2012]
pH optimum in Arthrobacter sp.: 5-7.5 [Li 2012]
pH range in Arthrobacter sp.: 5.5-7.5 (the enzyme activity remains nearly constant from pH 5.0 to 7.0 in Mes/NaOH buffer and 7.0 to 7.5 in Tris/HCl buffer, whereas the enzyme shows almost no activity at pH 9.0 (Tris/HCl buffer) and half activity at pH 4.0 (acetate buffer)) [Li 2012]
Temperature optimum in Arthrobacter sp.: 30 °C (the activity shows a dramatic reduction at temperatures above 30°C) [Li 2012]
Temperature range in Arthrobacter sp.: 4-30 °C (the enzyme exhibits full activity at 30°C, about 92% of the maximal activity at 20°C, about 85% of the maximal activity at 12°C, and still 75% of the maximal activity at 4°C) [Li 2012]
pI in Arthrobacter sp.: 6.1 (calculated from amino acid sequence) [Li 2012]
Thermal stability in Arthrobacter sp.: 50 °C (the enzyme is generally heat-labile, losing 70% of its activity when subjected to heat treatment at 50°C for 6 min. The enzyme is completely inactivated after heat treatment at 70°C for 2 min or 60°C for 6 min) [Li 2012]
Cloning in Arthrobacter sp.: expressed in Escherichia coli BL21(DE3) cells [Li 2012]
Purification in Arthrobacter sp.: Ni-NTA agarose column chromatography [Li 2012]
Names used in Arthrobacter sp.: OtsB [Li 2012]; TPP [Li 2012]; trehalose-6-phosphate phosphatase [Li 2012]

Protein in Oryza sativa Japonica Group: TPP2 (Q9FWQ2) (cultivar Yukihikari) [Shima 2007]; TPP1 (Q75WV3) [Nuccio 2015]; TPP7 (Q6H5L4) (a Myanmar landrace, Khao Hlan On (KHO)) [Kretzschmar 2015]
Natural substrates and products in Oryza sativa Japonica Group: alpha,alpha-trehalose 6-phosphate + H2O -> alpha,alpha-trehalose + phosphate [Nuccio 2015, Kretzschmar 2015]
Substrates and products in Oryza sativa Japonica Group: almost no activity with glucose 1-phosphate, glucose 6-phosphate, galactose 6-phosphate, mannose 1-phosphate, mannose 6-phosphate, fructose 1-phosphate, fructose 6-phosphate, sucrose 6-phosphate, lactose 1-phosphate, and ribose 5-phosphate [Shima 2007]; trehalose 6-phosphate + H2O -> trehalose + phosphate [Shima 2007]
KM in Oryza sativa Japonica Group: 0.186 mM for trehalose 6-phosphate (in 50 mM Tris/HCl buffer with 2 mM MgCl2, at 37°C) [Shima 2007]
kcat in Oryza sativa Japonica Group: 13.4 s-1 for trehalose 6-phosphate (in 50 mM Tris/HCl buffer with 2 mM MgCl2, at 37°C) [Shima 2007]
Function in Oryza sativa Japonica Group: malfunction (two independent OX and Dongjin have significantly greater coleoptile lengths (1.5-2.6fold) and amylase activity (1.5-2.9fold) than their respective null segregants (transgene-lacking siblings) and the OsTPP7 knockout line) [Kretzschmar 2015]; metabolism (OsTPP7 is involved in trehalose-6-phosphate (T6P) metabolism, central to an energy sensor that determines anabolism or catabolism depending on local sucrose availability. OsTPP7 activity may increase sink strength in proliferating heterotrophic tissues by indicating low sugar availability through increased alpha,alpha-trehalose 6-phosphate turnover, thus enhancing starch mobilization to drive growth kinetics of the germinating embryo and elongating coleoptile, which consequently enhances anaerobic germination tolerance) [Kretzschmar 2015]; comparisons of phenotypes of OsTPP7 present and absent Oryza sativa lines [Kretzschmar 2015]; physiological function (expression of the OsTPP7 allele enhances anaerobic germination tolerance in all lines investigated, as monitored by coleoptile length and alpha-amylase activity after 4 days of growth in the dark under submergence. OsTPP7 activity results in higher sucrose availability. Although trehalose 6-phosphate contents are not statistically distinguishable between genotypes, the relative amount of trehalose 6-phosphate to sucrose decreases in OsTPP7-containing lines, indicating a change in trehalose 6-phosphate/sucrose homeostasis. Anaerobic germination is tolerated through the presence of a functional OsTPP7 gene) [Kretzschmar 2015]
Expression in Oryza sativa Japonica Group: generation of enzyme overexpression lines and enzyme knockout null mutant lines. Two independent OX and Dongjin have significantly greater coleoptile lengths (1.5-2.6fold) and amylase activity (1.5-2.9fold) than their respective null segregants (transgene-lacking siblings) and the OsTPP7 knockout line [Kretzschmar 2015]
Source tissue in Oryza sativa Japonica Group: root [Shima 2007, Kretzschmar 2015]; shoot [Shima 2007]; increase in OsTPP7 expression between 2 and 4 days of growth in the dark under submergence, elevated expression under submergence and an absence of OsTPP7 expression in leaves. Anaerobic germination is tolerated through the presence of a functional OsTPP7 gene [Kretzschmar 2015]; seedling [Kretzschmar 2015]
Variants in Oryza sativa Japonica Group: overexpression of Oryza sativa TPP in Zea mays increases both kernel set and harvest index. Field data at several sites and over multiple seasons show that the engineered trait improves yields from 9% to 49% under non-drought or mild drought conditions, and from 31% to 123% under more severe drought conditions, relative to yields from nontransgenic controls. Yield increases are consistent over time. Phenotype, overview [Nuccio 2015]
Molecular weight in Oryza sativa Japonica Group: 42600 Da (deduced from the nucleotide sequence) [Shima 2007]; 45000 Da (SDS-PAGE) [Shima 2007]
pH optimum in Oryza sativa Japonica Group: 6.5 [Shima 2007]
pH range in Oryza sativa Japonica Group: 5.5-9 [Shima 2007]
pH stability in Oryza sativa Japonica Group: 5.5-9 (almost no activity at pH 5.5 or 9.0) [Shima 2007]
Thermal stability in Oryza sativa Japonica Group: 50 °C (almost completely loses activity when subjected to heat treatment at 50°C for 4 min) [Shima 2007]
Cloning in Oryza sativa Japonica Group: expressed in Escherichia coli BL21 cells [Shima 2007]; gene TPP1, recombinant expression of the enzyme in transgenic Zea mays plants fused to the OsMads6 regulatory sequence, OsMads6-Tpp1 [Nuccio 2015]; OsTPP7 promoter-GUS expression and effects of OsTPP7 expression on global transcript levels, overview. When grown under 16 h daylight for 6 days, pOsTPP7::GUS activity is not evident in leaves but present in roots [Kretzschmar 2015]
Purification in Oryza sativa Japonica Group: glutathione-Sepharose 4B affinity column chromatography [Shima 2007]
Names used in Oryza sativa Japonica Group: TPP2 [Shima 2007]; trehalose-6-phosphate phosphatase [Shima 2007, Nuccio 2015, Kretzschmar 2015]; OsTPP1 [Nuccio 2015]; TPP [Nuccio 2015]; Tpp1 [Nuccio 2015]; OsTPP7 [Kretzschmar 2015]; TPP7 [Kretzschmar 2015]; trehalose-phosphate phosphatase 7 (UniProt) [Kretzschmar 2015]

Protein in Phormia regina: studied in [Friedman 1971, Friedman 1966, Friedman 1960]
Substrates and products in Phormia regina: 2-Deoxy-D-glucose 6-phosphate + H2O -> 2-Deoxy-D-glucose + phosphate [Friedman 1971]; D-fructose 6-phosphate + H2O -> D-fructose + phosphate [Friedman 1971]; glucose 6-phosphate + H2O -> ? (activated by trehalose) [Friedman 1971]; trehalose-6-phosphate + H2O -> trehalose + phosphate [Friedman 1971, Friedman 1966, Friedman 1960]; glucose 6-phosphate + H2O -> ? (7% of the activity with trehalose 6-phosphate) [Friedman 1960]
Metals and ions in Phormia regina: Mg2+ (required, optimal concentration: 4 mM) [Friedman 1971]; Co2+ (enzyme is inactive in absence of a bivalent metal. Requirement is met most effectively by Mg2+ with Co2+, Fe2+ and Mn2+ serving much less adequately) [Friedman 1966, Friedman 1960]; Fe2+ (enzyme is inactive in absence of a bivalent metal. Requirement is met most effectively by Mg2+ with Co2+, Fe2+ and Mn2+ serving much less adequately) [Friedman 1966, Friedman 1960]; Mg2+ (enzyme is inactive in absence of a bivalent metal. Requirement is met most effectively by Mg2+ with Co2+, Fe2+ and Mn2+ serving much less adequately) [Friedman 1966, Friedman 1960]; Mn2+ (enzyme is inactive in absence of a bivalent metal. Requirement is met most effectively by Mg2+ with Co2+, Fe2+ and Mn2+ serving much less adequately) [Friedman 1966, Friedman 1960]
Activators (+) in Phormia regina: trehalose (activates hydrolysis of glucose 6-phosphate, no activation of trehalose 6-phosphate) [Friedman 1971]
Inhibitors (-) in Phormia regina: glucose (competitive inhibition of hydrolysis of glucose 6-phosphate, ineffective against hydrolysis of trehalose 6-phosphate) [Friedman 1971]; phosphate [Friedman 1971]; arsenate (10 mM, 10% inhibition) [Friedman 1966, Friedman 1960]; Cu2+ (0.6 mM, 50% inhibition in presence of 5 mM Mg2+) [Friedman 1966, Friedman 1960]; F- (25 mM, 70% inhibition) [Friedman 1966, Friedman 1960]; Zn2+ (0.6 mM, 80% inhibition in presence of 5 mM Mg2+) [Friedman 1966, Friedman 1960]
Ki in Phormia regina: 0.6 mM for Cu2+ (in presence of 5 mM Mg2+) [Friedman 1966, Friedman 1960]
KM in Phormia regina: 0.25-0.5 mM for glucose 6-phosphate [Friedman 1971]; 0.4-0.7 mM for trehalose 6-phosphate [Friedman 1971]
Specific activity in Phormia regina: 0.631 µmol/min/mg (trehalose activated hydrolysis of glucose 6-phosphate) [Friedman 1971]; 2.61 µmol/min/mg [Friedman 1966]
Molecular weight in Phormia regina: 25000-26000 Da (gel filtration, sucrose density gradient centrifugation) [Friedman 1971]
pH optimum in Phormia regina: 6-6.5 (hydrolysis of trehalose 6-phosphate) [Friedman 1971]; 6 (hydrolysis of glucose 6-phosphate in presence of trehalose) [Friedman 1971]; 7 (hydrolysis of glucose 6-phosphate in absence of trehalose) [Friedman 1971]; 7 [Friedman 1960]
pH range in Phormia regina: 5.8-8.2 (pH 5.8: about 20% of maximal activity, pH 8.2: about 75% of maximal activity) [Friedman 1960]
Temperature optimum in Phormia regina: 46 °C [Friedman 1966, Friedman 1960]
Temperature range in Phormia regina: 30-58 °C (30°C: about 45% of maximal activity, 58°C: about 85% of mmaximal activity) [Friedman 1960]
Thermal stability in Phormia regina: 53 °C (5 min, 25% loss of activity) [Friedman 1971]; 60 °C (5 min, 75-90% loss of activity) [Friedman 1971]; 57 °C (15 min, 15% loss of activity) [Friedman 1966, Friedman 1960]
Storage in Phormia regina: -12°C, completely stable for at least 2 months [Friedman 1966, Friedman 1960]

Protein in Oryza sativa: gene TPP1 [Pramanik 2005]; TPP1 (Q75WV3) (cultivar Yukihikari) [Shima 2007]; TPP1 (Q75WV3) (ssp. indica and ssp. japonica) [Ge 2008]; rice genome is found to have nine trehalose-6-phosphate phosphatases [Iordachescu 2008]
Natural substrates and products in Oryza sativa: trehalose 6-phosphate + H2O -> trehalose + phosphate (the enzyme is involved in trehalose biosynthesis, trehalose serves as a stress protectant and/or reserve carbohydrate) [Pramanik 2005]; involvement in stress tolerance [Ge 2008]
Substrates and products in Oryza sativa: trehalose 6-phosphate + H2O -> trehalose + phosphate [Pramanik 2005, Shima 2007]; almost no activity with glucose 1-phosphate, glucose 6-phosphate, galactose 6-phosphate, mannose 1-phosphate, mannose 6-phosphate, fructose 1-phosphate, fructose 6-phosphate, sucrose 6-phosphate, lactose 1-phosphate, and ribose 5-phosphate [Shima 2007]
Activators (+) in Oryza sativa: enzyme induction by abscisic acid with in 20 min after application, chilling stress at 4°C or 12°C, transiently induces the enzyme in seedling roots and shoots, induction also by salt stress and by drought stress at ambient temperature [Pramanik 2005]
KM in Oryza sativa: 0.0921 mM for trehalose 6-phosphate (in 50mM Tris /HCl buffer with 2mM MgCl2, at 37°C) [Shima 2007]
kcat in Oryza sativa: 0.03-0.55 s-1 for trehalose 6-phosphate (in 50mM Tris /HCl buffer with 2mM MgCl2, at 37°C) [Shima 2007]; 6.52 s-1 for trehalose 6-phosphate (in 50mM Tris /HCl buffer with 2mM MgCl2, at 37°C) [Shima 2007]
Specific activity in Oryza sativa: expression analysis of the OsTPP1 gene, initial and transient up-regulation after salt, osmotic and abscisic acid (ABA) treatments, slow up-regulation under cold stress, trehalose content determined by chromatography, overexpression of the OsTPP1 gene alters the expression of stress responsive genes and enhances tolerance to salt and cold stress, involvement in stress tolerance, possible use of OsTPP1 in abiotic stress engineering of crops [Ge 2008]
Expression in Oryza sativa: up-regulated (expression is induced transiently by cold, salt and drought stress) [Iordachescu 2008]
Source tissue in Oryza sativa: root (seedling) [Pramanik 2005]; seedling (root and shoot) [Pramanik 2005]; shoot (seedling) [Pramanik 2005]; root [Shima 2007]; shoot [Shima 2007]; seedling [Ge 2008]
pH optimum in Oryza sativa: 7 [Shima 2007]
pH range in Oryza sativa: 5.5-9 [Shima 2007]
pH stability in Oryza sativa: 5.5-9 (almost no activity at pH 5.5 or 9.0) [Shima 2007]
Thermal stability in Oryza sativa: 50 °C (almost completely loses activity when subjected to heat treatment at 50°C for 4 min) [Shima 2007]
Cloning in Oryza sativa: gene TPP1, expression analysis in rice, low level expression under normal conditions, induction under chilling stress, transient expression in and functional complementation of a yeast enzyme-deficient mutant strain [Pramanik 2005]; expressed in Escherichia coli BL21 cells [Shima 2007]; expressed in Escherichia coli, pBluescript SK vector, pHB expression vector [Ge 2008]
Purification in Oryza sativa: glutathione-Sepharose 4B affinity column chromatography [Shima 2007]
Application in Oryza sativa: agriculture (possible use of OsTPP1 in abiotic stress engineering of crops) [Ge 2008]
Names used in Oryza sativa: TPP [Pramanik 2005]; trehalose 6-phosphate phosphatase [Pramanik 2005]; Tpp1 [Shima 2007]; trehalose-6-phosphate phosphatase [Shima 2007]; OsTPP1 [Ge 2008, Iordachescu 2008]; OsTPP2 [Iordachescu 2008]

References:
[Friedman 1971] Friedman, S. Interactions among sites responsible for trehalose 6-phosphate and trehalose-activated glucose 6-phosphate hydrolysis on trehalose phosphatase isolated from Phormia regina (1971), J. Biol. Chem., 246, 4122-4130.
[Friedman 1966] Friedman, S. Trehalose-6-phosphate phosphatase from insects (1966), Methods Enzymol., 8, 372-374.
[Borgia 1996] Borgia, P.T.; Miao, Y.; Dodge, C.L. The orlA gene from Aspergillus nidulans encodes a trehalose-6-phosphate phosphatase necessary for normal growth and chitin synthesis at elevated temperatures (1996), Mol. Microbiol., 20, 1287-1296.
[Friedman 1960] Friedman, S. Occurence of trehalose-6-phosphatase in Phormia regina Meig. (1960), Arch. Biochem. Biophys., 88, 339-343.
[Seo 2000] Seo, H.S.; Koo, Y.J.; Lim, J.Y.; Song, J.T.; Kim, C.H.; Kim, J.K.; Lee, J.S.; Choi, Y.D. Characterization of a bifunctional enzyme fusion of trehalose-6-phosphate synthetase and trehalose-6-phosphate phosphatase of Escherichia coli (2000), Appl. Environ. Microbiol., 66, 2484-2490.
[Padilla 2004] Padilla, L.; Kramer, R.; Stephanopoulos, G.; Agosin, E. Overproduction of trehalose: heterologous expression of Escherichia coli trehalose-6-phosphate synthase and trehalose-6-phosphate phosphatase in Corynebacterium glutamicum (2004), Appl. Environ. Microbiol., 70, 370-376.
[Kong 2001] Kong, X.; Liu, Y.; Gou, X.; Zhang, H.; Wang, X.; Zhang, J. Directed Evolution of Operon of Trehalose-6-phosphate Synthase/Phosphatase from Escherichia coli (2001), Biochem. Biophys. Res. Commun., 280, 396-400.
[Jang 2003] Jang, I.C.; Oh, S.J.; Seo, J.S.; Choi, W.B.; Song, S.I.; Kim, C.H.; Kim, Y.S.; Seo, H.S.; Choi, Y.D.; Nahm, B.H.; Kim, J.K. Expression of a bifunctional fusion of the Escherichia coli genes for trehalose-6-phosphate synthase and trehalose-6-phosphate phosphatase in transgenic rice plants increases trehalose accumulation and abiotic stress tolerance without stunting growth (2003), Plant Physiol., 131, 516-524.
[Pramanik 2005] Pramanik, M.H.; Imai, R. Functional identification of a trehalose 6-phosphate phosphatase gene that is involved in transient induction of trehalose biosynthesis during chilling stress in rice (2005), Plant Mol. Biol., 58, 751-762.
[Schultz 2007] Schultz, T.; Liu, J.; Capasso, P.; de Marco, A. The solubility of recombinant proteins expressed in Escherichia coli is increased by otsA and otsB co-transformation (2007), Biochem. Biophys. Res. Commun., 355, 234-239.
[Shima 2007] Shima, S.; Matsui, H.; Tahara, S.; Imai, R. Biochemical characterization of rice trehalose-6-phosphate phosphatases supports distinctive functions of these plant enzymes (2007), FEBS J., 274, 1192-1201.
[Chary 2008] Chary, S.N.; Hicks, G.R.; Choi, Y.G.; Carter, D.; Raikhel, N.V. Trehalose-6-phosphate synthase/phosphatase regulates cell shape and plant architecture in Arabidopsis (2008), Plant Physiol., 146, 97-107.
[Li 2008] Li, P.; Ma, S.; Bohnert, H.J. Coexpression characteristics of trehalose-6-phosphate phosphatase subfamily genes reveal different functions in a network context (2008), Physiol. Plant., 133, 544-556.
[Ge 2008] Ge, L.F.; Chao, D.Y.; Shi, M.; Zhu, M.Z.; Gao, J.P.; Lin, H.X. Overexpression of the trehalose-6-phosphate phosphatase gene OsTPP1 confers stress tolerance in rice and results in the activation of stress responsive genes (2008), Planta, 228, 191-201.
[Iordachescu 2008] Iordachescu, M.; Imai, R. Trehalose biosynthesis in response to abiotic stresses (2008), J. Integr. Plant Biol., 50, 1223-1229.
[Joseph 2010] Joseph, T.C.; Rajan, L.A.; Thampuran, N.; James, R. Functional Characterization of Trehalose Biosynthesis Genes from E. coli: An Osmolyte Involved in Stress Tolerance (2010), Mol. Biotechnol., 46, 20-25.
[Ramon 2009] Ramon, M.; De Smet, I.; Vandesteene, L.; Naudts, M.; Leyman, B.; Van Dijck, P.; Rolland, F.; Beeckman, T.; Thevelein, J.M. Extensive expression regulation and lack of heterologous enzymatic activity of the Class II trehalose metabolism proteins from Arabidopsis thaliana (2009), Plant Cell Environ., 32, 1015-1032.
[Krasensky 2014] Krasensky, J.; Broyart, C.; Rabanal, F.A.; Jonak, C. The redox-sensitive chloroplast trehalose-6-phosphate phosphatase AtTPPD regulates salt stress tolerance (2014), Antioxid. Redox Signal., 21, 1289-1304.
[Van Houtte 2013] Van Houtte, H.; Lopez-Galvis, L.; Vandesteene, L.; Beeckman, T.; Van Dijck, P. Redundant and non-redundant roles of the trehalose-6-phosphate phosphatases in leaf growth, root hair specification and energy-responses in Arabidopsis (2013), Plant Signal. Behav., 8, e23209.
[Li 2012] Li, Y.T.; Zhang, H.H.; Sheng, H.M.; An, L.Z. Cloning, expression and characterization of trehalose-6-phosphate phosphatase from a psychrotrophic bacterium, Arthrobacter strain A3 (2012), World J. Microbiol. Biotechnol., 28, 2713-2721.
[Nuccio 2015] Nuccio, M.L.; Wu, J.; Mowers, R.; Zhou, H.P.; Meghji, M.; Primavesi, L.F.; Paul, M.J.; Chen, X.; Gao, Y.; Haque, E.; Basu, S.S.; Lagrimini, L.M. Expression of trehalose-6-phosphate phosphatase in maize ears improves yield in well-watered and drought conditions (2015), Nat. Biotechnol., 33, 862-869 .
[Kretzschmar 2015] Kretzschmar, T.; Pelayo, M.A.; Trijatmiko, K.R.; Gabunada, L.F.; Alam, R.; Jimenez, R.; Mendioro, M.S.; Slamet-Loedin, I.H.; Sreenivasulu, N.; Bailey-Serres, J.; Ismail, A.M.; Mackill, D.J.; Septiningsih, E.M. A trehalose-6-phosphate phosphatase enhances anaerobic germination tolerance in rice (2015), Nat. Plants, 1, 15124 .
[Lyu 2018] Lyu, J.; Park, J.; Kim, J.; Bae, C.; Jeong, W.; Min, S.; Liu, J. Enhanced tolerance to heat stress in transgenic tomato seeds and seedlings overexpressing a trehalose-6-phosphate synthase/phosphatase fusion gene (2018), Plant Biotechnol. Rep., 12, 399-408 .